MNXR185122: HECT-type E3 ubiquitin transferase

Reaction: S-ubiquitinyl-HECT-E3-UCP-L-cysteine = S-ubiquitinyl-UCP-E2-L-cysteine
Mass and charge balanced.
Compounds:
- S-ubiquitinyl-HECT-E3-UCP-L-cysteine (MNXM1091396; seedM:cpd36379), C5H9N2O2S*3, charge 2, SMILES [*][NH2+]CC(=O)SC[C@H]([NH2+][*])C([*])=O
- S-ubiquitinyl-UCP-E2-L-cysteine (MNXM1091464; seedM:cpd37068), C5H9N2O2S*3, charge 2, SMILES [*][NH2+]CC(=O)SC[C@H]([NH2+][*])C([*])=O
EC numbers: 2.3.2.26 (HECT-type E3 ubiquitin transferase)

The same reaction in each source database:
- ModelSEED rxn43388: S-ubiquitinyl-UCP-E2-L-cysteine = S-ubiquitinyl-HECT-E3-UCP-L-cysteine
